Organism: Chlamydia trachomatis serovar L2b (strain UCH-1/proctitis)

Member: Queuine tRNA-ribosyltransferase, gene tgt (CTLon_0440), UniProt B0BBH3, EC 2.4.2.29
  7-aminomethyl-7-carbaguanine + guanosine(34) in tRNA = 7-aminomethyl-7-carbaguanosine(34) in tRNA + guanine [RHEA:24104]
  Cofactors: Zn(2+)
  Function: Catalyzes the base-exchange of a guanine (G) residue with the queuine precursor 7-aminomethyl-7-deazaguanine (PreQ1) at position 34 (anticodon wobble position) in tRNAs with GU(N) anticodons (tRNA-Asp, -Asn, -His and -Tyr). Catalysis occurs through a double-displacement mechanism. The nucleophile active site attacks the C1' of nucleotide 34 to detach the guanine base from the RNA, forming a covalent enzyme-RNA intermediate. The proton acceptor active site deprotonates the incoming PreQ1, allowing a nucleophilic attack on the C1' of the ribose to form the product. After dissociation, two additional enzymatic reactions on the tRNA convert PreQ1 to queuine (Q), resulting in the hypermodified nucleoside queuosine (7-(((4,5-cis-dihydroxy-2-cyclopenten-1-yl)amino)methyl)-7-deazaguanosine).
  Evidence for the pathway: by sequence model

Pathway: tRNA-queuosine biosynthesis (trna modification) in Chlamydia trachomatis serovar L2b (strain UCH-1/proctitis).
